Curated chemical-gene interactions, Comparative Toxicogenomics Database
Organism: Mus musculus

Interactions in context:
- the compound inhibits the reaction [S-nitro-N-acetylpenicillamine results in decreased expression of BNIP3 mRNA] (PMID 11592958)
- the compound inhibits the reaction [NOC 18 results in increased expression of IL12RB2 mRNA] (PMID 12451176)

Effects on cell and tissue processes:
- the compound affects cGMP biosynthetic process, in Thalamus, Ventral Thalamic Nuclei (PMID 17561940)
- the compound inhibits the reaction [S-nitro-N-acetylpenicillamine affects cGMP biosynthetic process], in Thalamus, Ventral Thalamic Nuclei (PMID 17561940)
- the compound inhibits the reaction [2-(3,4-dimethoxybenzyl)-7-(1-(1-hydroxyethyl)-4-phenylbutyl)-5-methylimidazo(5,1-f)(1,2,4)triazin-4 (3H)-one results in increased memory] (PMID 26525565)
- the compound inhibits the reaction [Nebivolol results in increased mitochondrion organization], in 3T3-L1 Cells (PMID 23886954)
- the compound results in increased negative regulation of guanylate cyclase activity, in Mesenteric Artery, Superior (PMID 34271065)
- the compound inhibits the reaction [Quercetin results in increased negative regulation of membrane depolarization], in Interstitial Cells of Cajal, Intestine, Small, Cells, Cultured (PMID 25967872)
- the compound inhibits the reaction [Acrolein results in increased relaxation of vascular associated smooth muscle], in Mesenteric Artery, Superior (PMID 34271065)
- the compound inhibits the reaction [2-butenal inhibits the reaction [Phenylephrine results in increased vasoconstriction]], in Mesenteric Artery, Superior (PMID 32320793)
- the compound inhibits the reaction [Telmisartan inhibits the reaction [15-Hydroxy-11 alpha,9 alpha-(epoxymethano)prosta-5,13-dienoic Acid results in increased vasoconstriction]], in Mesenteric Arteries (PMID 21156825)
- the compound inhibits the reaction [1,1-diethyl-2-hydroxy-2-nitrosohydrazine inhibits the reaction [Norepinephrine results in decreased vasodilation]], in Kidney, Arteries (PMID 25841777)
- the compound inhibits the reaction [Sodium Nitrite inhibits the reaction [Norepinephrine results in decreased vasodilation]], in Kidney, Arteries (PMID 25841777)

Compound: 1H-(1,2,4)oxadiazolo(4,3-a)quinoxalin-1-one (MeSH C095284)
